Pathway: D-xylose degradation
Organism: Caulobacter vibrioides (strain ATCC 19089 / CIP 103742 / CB 15) (Caulobacter crescentus)

Class: Carbohydrate metabolism

Member: D-xylonate dehydratase, gene xylD (CC_0819), UniProt Q9A9Z2, EC 4.2.1.82, 4.2.1.39
  D-xylonate = 2-dehydro-3-deoxy-D-arabinonate + H2O [RHEA:19157] PMID:27102126
  D-gluconate = 2-dehydro-3-deoxy-D-gluconate + H2O [RHEA:21612] PMID:27102126
  Cofactors: [2Fe-2S] cluster, Mg(2+)
  Function: Catalyzes the dehydration of D-xylonate to 2-dehydro-3-deoxy-D-arabinonate during D-xylose degradation. Can also dehydrate D-gluconate, with similar catalytic efficiency. Has weak activity with D-galactonate, D-fuconate and L-arabinonate.
  Evidence for the pathway: experimental (PMID:17172333)
